Data on one enzyme class from the literature (BRENDA)
Reaction: UDP-glucuronate + luteolin 7-O-[beta-D-glucuronosyl-(1->2)-beta-D-glucuronide] = UDP + Luteolin 7-O-[beta-D-glucuronosyl-(1->2)-beta-D-glucuronide]-4'-O-beta-D-glucuronide
Natural substrates and products in Secale cereale: UDP-glucuronic acid + luteolin 7-O-[beta-D-glucuronosyl-(1->2)-beta-D-glucuronide] => UDP + luteolin 7-O-[beta-D-glucuronosyl-1,2-beta-D-glucuronide]-4'-O-beta-D-glucuronide (involved in the sequential biosynthesis of luteolin triglucuronide) [Schulz 1988]; UDP-glucuronic acid + luteolin 7-O-[beta-D-glucuronosyl-(1->2)-beta-D-glucuronide] -> UDP + luteolin 7-O-[beta-D-glucuronosyl-1,2-beta-D-glucuronide]-4'-O-beta-D-glucuronide [Anhalt 1992]
Substrates and products in Secale cereale: UDP-galactose + luteolin 7-O-[beta-D-glucuronosyl-1,2-beta-D-glucuronide] -> UDP + luteolin 7-O-[beta-D-glucuronosyl-1,2-beta-D-glucuronide]-4'-O-beta-D-galactoside (7.5% of activity with UDPglucuronic acid) [Schulz 1988]; UDP-glucose + luteolin 7-O-[beta-D-glucuronosyl-(1->2)-beta-D-glucuronide] -> UDP + luteolin 7-O-[beta-D-glucuronosyl-1,2-beta-D-glucuronide]-4'-O-beta-D-glucoside (10% of activity with UDPglucuronic acid) [Schulz 1988]; UDP-glucuronic acid + luteolin 7-O-[beta-D-glucuronosyl-(1->2)-beta-D-glucuronide] => UDP + luteolin 7-O-[beta-D-glucuronosyl-1,2-beta-D-glucuronide]-4'-O-beta-D-glucuronide [Schulz 1988]; UDP-glucuronic acid + luteolin-7-O-glucuronide -> UDP + luteolin 7-O-beta-D-glucuronosyl-4'-O-glucuronide [Schulz 1988]; UDP-xylose + luteolin 7-O-[beta-D-glucuronosyl-(1->2)-beta-D-glucuronide] -> UDP + luteolin 7-O-[beta-D-glucuronosyl-1,2-beta-D-glucuronide]-4'-O-beta-D-xyloside (10% of activity with UDPglucuronic acid) [Schulz 1988]; UDPglucuronic acid + luteolin-7-O-glucuronide -> UDP + luteolin 7-O-beta-D-glucuronosyl-4'-O-glucuronide (34% of activity with luteolin 7-O-diglucuronide) [Schulz 1988]
Metals and ions in Secale cereale: not affected by Ca2+ or Mg2+ up to 0.5 and 0.75 mM [Schulz 1988]
Inhibitors (-) in Secale cereale: luteolin (0.02 mM, 50% inhibition) [Schulz 1988]; UDP (strong) [Schulz 1988]
KM in Secale cereale: 0.009 mM for Luteolin 7-O-diglucuronide [Schulz 1988]; 0.09 mM for UDPglucuronic acid [Schulz 1988]
Specific activity in Secale cereale: 0.14 µmol/min/mg [Schulz 1988]
Localisation in Secale cereale: vacuole (probably) [Anhalt 1992]
Source tissue in Secale cereale: leaf [Schulz 1988]; mesophyll (mesophyll protoplasts) [Anhalt 1992]
Molecular weight in Secale cereale: 29000 Da (gel filtration) [Schulz 1988]
pH optimum in Secale cereale: 7 [Schulz 1988]
pH range in Secale cereale: 6-9 (50% of maximal activity at pH 6 and pH 9) [Schulz 1988]
Temperature optimum in Secale cereale: 40 °C [Schulz 1988]
Stability in Secale cereale: freezing without glycerol, complete loss of activity [Schulz 1988]
Storage in Secale cereale: -20°C, 50% glycerol, 3 months, 30-50% loss of activity [Schulz 1988]
Purification in Secale cereale: Ultrogel AcA 44, Sephadex G-25, ultrafiltration, partial purification [Schulz 1988]

Enzyme: EC 2.4.1.191: luteolin-7-O-diglucuronide 4'-O-glucuronosyltransferase.
Class: Transferases > Glycosyltransferases > Hexosyltransferases
Synonyms: glucuronosyltransferase, uridine diphosphoglucuronate-luteolin 7-O-diglucuronide, LDT, UDP-glucuronate:luteolin 7-O-diglucuronide-glucuronosyltransferase, UDPglucuronate:luteolin 7-O-diglucuronide-4'-O-glucuronosyl-transferase
KEGG pathways: Flavone and flavonol biosynthesis
MetaCyc pathways: luteolin triglucuronide biosynthesis
Protein in Secale cereale: rye [Schulz 1988, Anhalt 1992]

References:
[Schulz 1988] Schulz, M.; Weissenböck, G. Three specific UDP-glucuronate: flavone-glucuronosyl-transferases from primary leaves of Secale cereale (1988), Phytochemistry, 27, 1261-1267.
[Anhalt 1992] Anhalt, S.; Weissenböck, G. Subcellular localization of luteolin glucuronides and related enzymes in rye mesophyll (1992), Planta, 187, 83-88.